MAGEA12: pathway-derived functional interactions
Reactome functional interaction network. Organism: Homo sapiens.

- MAGEA12 is acted on by [expression control] BHLHE40, CEBPB, E2F6, EP300, FOXA1, FOXA2, HDAC2, HEY1, HNF4A, JUN, JUND, MAFF, MAFK, MYC, RXRA, SIN3A, TAF1, TCF7L2.